ATP1A1
Organism: Homo sapiens

Complexes listed under this subunit:
- Sodium:potassium-exchanging ATPase complex, FXYD3 variant: ATP1A1, ATP1B1, FXYD3 [ComplexPortal; PMID 18075585, 14755292, 25772291, 19542013]
- sodium:potassium-exchanging ATPase complex: ATP1A1, ATP1B1, ATP1A3, ATP1A2, ATP1B3, FXYD2, ATP1A4 [Compleat; PMID 7809153, 1975705, 12539047, 15260953]
- Sodium:potassium-exchanging ATPase complex, FXYD1 variant: FXYD1, ATP1A1, ATP1B1 [ComplexPortal; PMID 18075585, 36926029, 19542013, 14755292, 21228272, 25772291]
- Sodium:potassium-exchanging ATPase complex, FXYD4 variant: ATP1A1, ATP1B1, FXYD4 [ComplexPortal; PMID 18075585, 36926029, 19542013, 14755292, 21228272, 25772291]
- Sodium:potassium-exchanging ATPase complex, FXYD5 variant: ATP1A1, ATP1B1, FXYD5 [ComplexPortal; PMID 18075585, 36926029, 19542013, 14755292, 21228272, 25772291]
- Sodium:potassium-exchanging ATPase complex, FXYD7 variant: ATP1A1, ATP1B1, FXYD7 [ComplexPortal; PMID 18075585, 36926029, 19542013, 14755292, 21228272, 25772291]
- Sodium:potassium-exchanging ATPase complex, FXYD6 variant: ATP1A1, ATP1B1, FXYD6 [ComplexPortal; PMID 18075585, 36926029, 19542013, 14755292, 21228272, 25772291]
- Sodium:potassium-exchanging ATPase complex, FXYD2 variant: ATP1A1, ATP1B1, FXYD2 [ComplexPortal, PDB; PMID 18075585, 35803952, 36926029, 19542013, 14755292, 21228272, 25772291; PDB:7e20, PDB:7e21, PDB:7e1z]